Reaction: NDP-2-amino-2,6-dideoxy-D-galactose <=> NDP-2-methylamino-2,6-dideoxy-D-galactose
KEGG reaction R11434

## Equation
NDP-2-amino-2,6-dideoxy-D-galactose <=> NDP-2-methylamino-2,6-dideoxy-D-galactose

## Compounds
NDP-2-amino-2,6-dideoxy-D-galactose (C21318, C11H22NO13P2R)
NDP-2-methylamino-2,6-dideoxy-D-galactose (C21319, C12H24NO13P2R)

## Substrate-product pairs
NDP-2-amino-2,6-dideoxy-D-galactose / NDP-2-methylamino-2,6-dideoxy-D-galactose (RC02262)

## Pathways
Biosynthesis of enediyne antibiotics (map01059)
Biosynthesis of secondary metabolites (map01110)

## Enzymes
(EC 2.1.1.-)

## Orthologs
N-methyltransferase (ncsC5, K21215)

## Comment
N-methyltransferase
proposed pathway
unclear reaction
